Possible Homo sapiens genes, matched automatically to the figure's text: MTOR, EGF, EGFR

Caption: IORT regulates the proliferation of microRNA-223, thereby reducing EGF levels and ultimately attenuating the EGFR signaling pathway. IORT, intraoperative radiotherapy; EGFR, endothelial growth factor receptor.
Paper: Intraoperative radiotherapy in breast cancer: Alterations to the tumor microenvironment and subsequent biological outcomes (Review). Yang Yang, et al. Mol Med Rep. 2023 Dec;28(6). PMC10636769, F2
Pathway figure: IORT regulates the proliferation of microRNA-223, thereby reducing EGF levels and ultimately attenuating the EGFR signaling pathway
